RHEA:37479: 1-octadecanoyl-sn-glycero-3-phosphocholine + (5Z,8Z,11Z,14Z)-eicosatetraenoyl-CoA = 1-octadecanoyl-2-(5Z,8Z,11Z,14Z-eicosatetraenoyl)-sn-glycero-3-phosphocholine + CoA

Left side:
- 1-octadecanoyl-sn-glycero-3-phosphocholine [1-stearoyl-sn-glycero-3-phosphocholine]: CHEBI:73858; formula C26H54NO7P, charge 0; SMILES CCCCCCCCCCCCCCCCCC(=O)OC[C@@H](O)COP(=O)([O-])OCC[N+](C)(C)C
- (5Z,8Z,11Z,14Z)-eicosatetraenoyl-CoA [arachidonoyl-CoA(4−)]: CHEBI:57368; formula C41H62N7O17P3S, charge -4; SMILES CCCCC/C=C\C/C=C\C/C=C\C/C=C\CCCC(=O)SCCNC(=O)CCNC(=O)[C@H](O)C(C)(C)COP(=O)([O-])OP(=O)([O-])OC[C@H]1O[C@@H](n2cnc3c(N)ncnc32)[C@H](O)[C@@H]1OP(=O)([O-])[O-]
Right side:
- 1-octadecanoyl-2-(5Z,8Z,11Z,14Z-eicosatetraenoyl)-sn-glycero-3-phosphocholine [1-stearoyl-2-arachidonoyl-sn-glycero-3-phosphocholine]: CHEBI:74965; formula C46H84NO8P, charge 0; SMILES CCCCC/C=C\C/C=C\C/C=C\C/C=C\CCCC(=O)O[C@H](COC(=O)CCCCCCCCCCCCCCCCC)COP(=O)([O-])OCC[N+](C)(C)C
- CoA [coenzyme A(4−)]: CHEBI:57287; formula C21H32N7O16P3S, charge -4; SMILES CC(C)(COP(=O)([O-])OP(=O)([O-])OC[C@H]1O[C@@H](n2cnc3c(N)ncnc32)[C@H](O)[C@@H]1OP(=O)([O-])[O-])[C@@H](O)C(=O)NCCC(=O)NCCS
Reaction SMILES (left to right): CCCCCCCCCCCCCCCCCC(=O)OC[C@@H](O)COP(=O)([O-])OCC[N+](C)(C)C.CCCCC/C=C\C/C=C\C/C=C\C/C=C\CCCC(=O)SCCNC(=O)CCNC(=O)[C@H](O)C(C)(C)COP(=O)([O-])OP(=O)([O-])OC[C@H]1O[C@@H](N2C=NC3=C2N=CN=C3N)[C@H](O)[C@@H]1OP(=O)([O-])[O-]>>CCCCC/C=C\C/C=C\C/C=C\C/C=C\CCCC(=O)O[C@H](COC(=O)CCCCCCCCCCCCCCCCC)COP(=O)([O-])OCC[N+](C)(C)C.CC(C)(COP(=O)([O-])OP(=O)([O-])OC[C@H]1O[C@@H](N2C=NC3=C2N=CN=C3N)[C@H](O)[C@@H]1OP(=O)([O-])[O-])[C@@H](O)C(=O)NCCC(=O)NCCS
Status: approved, chemically balanced.
Gene Ontology function: GO:0047184 1-acylglycerophosphocholine O-acyltransferase activity
Specific form of: a 1-acyl-sn-glycero-3-phosphocholine + (5Z,8Z,11Z,14Z)-eicosatetraenoyl-CoA = 1-acyl-2-(5Z,8Z,11Z,14Z-eicosatetraenoyl)-sn-glycero-3-phosphocholine + CoA (RHEA:37559)

Enzymes curated in Swiss-Prot (4 proteins, 4 organisms):
- Mus musculus (Mouse): Lpcat3, Lysophospholipid acyltransferase 5 (Q91V01; physiological direction left-to-right; experimental; PMID:18287005, PMID:25898003)
- Bos taurus (Bovine): LPCAT3, Lysophospholipid acyltransferase 5 (Q3SZL3; physiological direction left-to-right; by similarity)
- Homo sapiens (Human): LPCAT3, Lysophospholipid acyltransferase 5 (Q6P1A2; physiological direction left-to-right; by similarity)
- Rattus norvegicus (Rat): Lpcat3, Lysophospholipid acyltransferase 5 (Q5FVN0; physiological direction left-to-right; by similarity)

Literature: PMID:18287005
